OB-EC communication
Cell communication and relevant signaling pathways in osteogenesis–angiogenesis coupling. Shuqing Li, et al. Bone Res. 2025;13(NA). PMC11977258, F4

OB-EC communication. a Paracrine communication and soluble factors between OBs and ECs. b GJCs between human osteoprogenitor cells (HOPs) and HUVECs (Fig. 4a and b are reproduced with permission2; Copyright 2009, Cell Press). c Paracrine soluble factors and the Notch signaling pathways in direct-contact mode of the cell communication between OPs (i.e., OPCs) and ECs, regulating the differentiation of OPs to OBs (Reproduced with permission130; Copyright 2016, Annual Reviews Inc.)

Text mining of the figure suggests these Homo sapiens genes: VWF, BMP4, BMP7, BMP2, TGFB1, PTH, RUNX2, FGF1
